Protein lipoylation via endogenous pathway in Bordetella petrii (strain ATCC BAA-461 / DSM 12804 / CCUG 43448 / CIP 107267 / Se-1111R)

Class: Protein modification

Sub-pathway: protein N(6)-(lipoyl)lysine from octanoyl-[acyl-carrier-protein]
Step 1 of 2: Octanoyltransferase, gene lipB (Bpet4804), UniProt A9IH67, EC 2.3.1.181
  octanoyl-[ACP] + L-lysyl-[protein] = N(6)-octanoyl-L-lysyl-[protein] + holo-[ACP] + H(+) [RHEA:17665]
  Location: Cytoplasm
  Evidence for the pathway: by sequence model
